Protein lipoylation via endogenous pathway in Ruegeria pomeroyi (strain ATCC 700808 / DSM 15171 / DSS-3) (Silicibacter pomeroyi)

Class: Protein modification

Sub-pathway: protein N(6)-(lipoyl)lysine from octanoyl-[acyl-carrier-protein]
Step 1 of 2: Octanoyltransferase, gene lipB (SPO1389), UniProt Q5LTM4, EC 2.3.1.181
  octanoyl-[ACP] + L-lysyl-[protein] = N(6)-octanoyl-L-lysyl-[protein] + holo-[ACP] + H(+) [RHEA:17665]
  Location: Cytoplasm
  Evidence for the pathway: by sequence model
